Complex: Interleukin-35 complex
Organism: Homo sapiens
Complex Portal accession: CPX-25744
Also called: IL12A-EBI3 complex; NKSF1-IL27B complex; IL35 complex
Assembly: Heterodimer

Inhibitory cytokine complex that plays a key role in immune regulation by promoting the expansion of regulatory T cells (Tregs) and Bregs, while simultaneously suppressing effector T cells, Th1 cells, Th17 cells and macrophages. IL35 signals through four receptors: IL12RB2 (Q99665) homodimers, IL6ST (P40189) homodimers, IL12RB2/IL6ST heterodimers and IL12RB2/IL27RA (Q6UWB1). The complex is constitutively secreted by Tregs but not T effector cells and suppresses autoimmune diseases by converting resting B- and T-cells into IL10 (P22301) and IL35-producing Breg and Treg cells.

Gene Ontology: interleukin-35 receptor binding (GO:0070748); interleukin-35-mediated signaling pathway (GO:0070757); interleukin-35 complex (GO:0070745)

Components:
- IL12A (Interleukin-12 subunit alpha, UniProt P29459), 1 copy
- EBI3 (Interleukin-27 subunit beta, UniProt Q14213), 1 copy

Reactome: R-HSA-622267
Evidence: physical interaction evidence used in manual assertion (ECO:0000353); intact:EBI-15671964
References: PMID 30681737, PMID 28959012, PMID 34788131, PMID 34093586, PMID 18033300